Pathway figure: Canonical and non-canonical activation of NLRP3
Paper: NLRP3 inflammasome-mediated cytokine production and pyroptosis cell death in breast cancer. Sara Socorro Faria, et al. J Biomed Sci. 2021;28:26. PMC8040227, F2
Candidate Homo sapiens genes, from OCR of the figure and alias matching: IL16, TRADD, IRAK1, IRAK4, TRAF2, TRAF6, NLRP3

Caption: Canonical and non-canonical activation of NLRP3. NLRP3 (NOD-, LRR- and pyrin domain-containing 3) needs additional cofactors for the processing of interleukin-1β (IL-1β). MyD88/IRAK1/IRAK4 or TRIF activates TRAF6, which, in turn, catalyze the formation of a K63-linked polyubiquitin chain on TRAF6, itself. The polyubiquitin chain acts as a scaffold, recruiting TAK1 and its binding proteins, which, in turn, leads to IKK-α/β activation. Activated IKKα/β specifically phosphorylates IkBα, resulting in IkBα degradation and NF-kB translocation into the nucleus. TRIF can also recruit TRAF3 to activate TBK1 and IKKi. TBK1/IKKi directly phosphorylates IRF3/7 to activate type IFN I signaling pathway. Various molecules positively (green arrow) or negatively (red blunt arrow) regulate TLR-induced signaling pathways. TAK1 (transforming growth factor 1 activating kinase) restrains both NLRP3 priming and activation. TAK1 activity restricts NLRP3 priming by limiting spontaneous activation of receptor protein kinase 1 (RIP1). MyD88- myeloid differentiation primary response 88; IRAK1—Interleukin-1 receptor-associated kinase 1; IRAK4- Interleukin-1 receptor-associated kinase 4; TRIF- TIR-domain-containing adapter-inducing interferon-β; TRAF6- TNF receptor associated factor 6; TRAF3- TNF receptor associated factor 3; TBK1-TANK binding kinase 1
